Organism: Escherichia coli K-12 MG1655
General function: protein maturation

## Gene Ontology
Function: 4 iron, 4 sulfur cluster binding; metal ion binding; oxidoreductase activity; protein maturation

Protein: Anaerobic sulfatase-maturating enzyme homolog AslB (aslB, b3800, UniProt P25550)